A drug group

The drug group described above: Betaine
KEGG drug group DG00145

[Members]
  D07523  Betaine (JAN)  <JP/US>
  D03103  Betaine hydrochloride (USP)
  D07524  Betaine aspartate
  D07525  Betaine citrate

[Comment]
  ATC code: A16AA06
